Text mining of the figure suggests these Homo sapiens genes: LRP6, LRP5, CTNNB1

Caption: Schematic diagram depicting proposed mechanism for the Wnt signaling pathway activation during differentiation of ADSCs into insulin-producing cells. ADSCs, in the induction of islet β-cells medium, initiate islet β-cells differentiation. Islet β-cells commitment is linked to the stimulation of the canonical Wnt pathway that sequentially involves the following: the Wnt ligand combines with the Frizzled (Fz) and LRP5/6 receptors. Fz then recruits Dvl, leading to phosphorylation at the LRP5/6 intracellular terminal. The phosphorylation of GSK3β leads to the inactivation of a cytoplasmic complex composed of CK1, Axin, APC, and GSK3β and detachment of β-catenin phosphorylation from the complex. These events result in the increase of β-catenin mRNA, but it was not obvious in β-catenin protein (possibly undergoing posttranscriptional modifications, actions of miRNA, etc.). The β-catenin stabilization activates the islet β-cells marker insulin in the transcriptional and translational levels. DKK-1 is a secreted Wnt antagonist that may be used as a drug to inhibit Wnt signal. CK1, casein kinase 1; DKK-1, Dickkopf 1; Dvl, dishevelled; GSK3β, glycogen synthase kinase 3β; LRP5/6, low-density lipoprotein receptor-related protein 5/6; TCF, T-cell factor.
Paper: Effect of Wnt Signaling on the Differentiation of Islet β-Cells from Adipose-Derived Stem Cells. Hefei Wang, et al. Biomed Res Int. 2017;2017:2501578. PMC5337876, F10
Pathway figure: Schematic diagram depicting proposed mechanism for the Wnt signaling pathway activation during differentiation of ADSCs into insulin-producing cells
